Enzyme: Deleted entry
EC 5.1.3.39
Class: Isomerases > Racemases and epimerases > Acting on carbohydrates and derivatives

Comment:
* Deleted entry: L-erythrulose 4-phosphate epimerase. The activity has been shown not to take place.

History:
* EC 5.1.3.39 created 2016, deleted 2018
